N-terminal N,N-dimethyl-glycyl-L-lysyl-L-glutamyl-[protein] + S-adenosyl-L-methionine = N-terminal N,N,N-trimethyl-glycyl-L-lysyl-L-glutamyl-[protein] + S-adenosyl-L-homocysteine + H(+)
Rhea reaction RHEA:58452

Left side:
- N-terminal N,N-dimethyl-glycyl-L-lysyl-L-glutamyl-[protein]: GENERIC:15142; reactive part N-terminal N,N-dimethyl-glycyl-L-lysyl-L-glutamate residue (CHEBI:142599)
- S-adenosyl-L-methionine [S-adenosyl-L-methionine zwitterion]: CHEBI:59789; formula C15H23N6O5S, charge 1; SMILES C[S+](CC[C@H]([NH3+])C(=O)[O-])C[C@H]1O[C@@H](n2cnc3c(N)ncnc32)[C@H](O)[C@@H]1O
Right side:
- N-terminal N,N,N-trimethyl-glycyl-L-lysyl-L-glutamyl-[protein]: GENERIC:15143; reactive part N-terminal N,N,N-trimethyl-glycyl-L-lysyl-L-glutamate residue (CHEBI:142600)
- S-adenosyl-L-homocysteine [S-adenosyl-L-homocysteine zwitterion]: CHEBI:57856; formula C14H20N6O5S, charge 0; SMILES Nc1ncnc2c1ncn2[C@@H]1O[C@H](CSCC[C@H]([NH3+])C(=O)[O-])[C@@H](O)[C@H]1O
- H(+) [hydron]: CHEBI:15378; formula H, charge 1; SMILES [H+]
Reaction SMILES (left to right): *C(=O)[C@H](CCC(=O)[O-])NC(=O)[C@H](CCCC[NH3+])NC(=O)C[NH+](C)C.C[S+](CC[C@H]([NH3+])C(=O)[O-])C[C@H]1O[C@@H](N2C=NC3=C2N=CN=C3N)[C@H](O)[C@@H]1O>>*C(=O)[C@H](CCC(=O)[O-])NC(=O)[C@H](CCCC[NH3+])NC(=O)C[N+](C)(C)C.NC1=NC=NC2=C1N=CN2[C@@H]1O[C@H](CSCC[C@H]([NH3+])C(=O)[O-])[C@@H](O)[C@H]1O.[H+]
Status: approved, chemically balanced.
Comment: RHEA:58452 part of RHEA:58440

Literature: PMID:30143613
